RB/E2F pathway (part 2 of 2)
published molecular map. Organism: Homo sapiens.

- E2F1/DP1*/PCAF (DP1 {phosphorylated}:PCAF:E2F1 {phosphorylated, acetylated at Lys}) [nucleus] => PCAF [nucleus] + E2F1 {phosphorylated, acetylated at Lys} [nucleus] + DP1 {phosphorylated} [nucleus] (dissociation; PMID 15840440, 15133492)
- DP1 {phosphorylated} [nucleus] => DP1 [nucleus]
- E2F1 [nucleus] + DP1 [nucleus] => E2F1/DP1 (DP1:E2F1) [nucleus] (association)
- E2F1 {phosphorylated, acetylated at Lys} [nucleus] => E2F1 {phosphorylated} [nucleus] (catalysed by HDAC1 [nucleus]; E2F1 deacetylated by pRB/HDAC Deacetylation by HDAC1; PMID 15126619, 10753885)
- E2F1 {phosphorylated} [nucleus] => E2F1 [nucleus]
- DP1 [cell] => DP1 [nucleus] (transport; catalysed by E2F1 [nucleus]; PMID 8832394)
- E2F1 [nucleus] + p14ARF [nucleus] => E2F1/p14ARF (E2F1:p14ARF) [nucleus] (association; E2F1 sequestrated by ARF in the nucleolus.; PMID 16135794, 12446760)
- E2F1 [nucleus] => (degraded) (catalysed by p14ARF [nucleus]; p14ARF induce the degradation of E2F1, E2F2 and E2F3 via the proteasome; PMID 11274364)
- E2F1 [nucleus] => E2F1 {phosphorylated at Ser403} [nucleus] (catalysed by TFIIH [nucleus]; Phosphorylation at the Ser-403 in S phase by the TFIIH kinase targets E2F1 for its rapid ubiquitination and degradation through the ubiquitin-proteasome pathway. Phosphorylation at Ser-403 and Thr-433 by the basal TF TFHII triggers E2F1 degradation.; PMID 15123636, 16213134)
- E2F1 [nucleus] => E2F Family [cell] (uncertain step)
- E2F1/p14ARF (E2F1:p14ARF) [nucleus] => E2F1/p14ARF (E2F1:p14ARF) [nucleole] (transport; E2F1 sequestrated by ARF in the nucleolus.; PMID 16135794, 12446760)
- E2F1 {phosphorylated at Ser403} [nucleus] => (degraded) (Degradation depends upon ubiquitination. E3: F-box protein p45Skp2; PMID 16213134)
- E2F Family [cell] => E2F1_alone [cell] (uncertain step)
- E2F Family [cell] => E2F2_alone [cell] (uncertain step)
- E2F Family [cell] => E2F3_alone [cell] (uncertain step)
- TOPBP1 [nucleus] + E2F1/DP1 (DP1:E2F1 {acetylated at Lys, phosphorylated at Ser31}) [nucleus] => TOPBP1:E2F1 {acetylated at Lys, phosphorylated at Ser31}:DP1 [nucleus] (association; Upon DNA damage and ATM phosphorylation, the transcriptional activity, the apoptotic and the S phase-inducing activites of E2F1 are inhibited by binding to TopBP1 (inhibition RB-independant). Induce damage repair.; PMID 15838517, 12697828)
- pRB*/E2F1/DP1 (pRB:DP1:E2F1) [nucleus] + HDAC1 [nucleus] + SWI/SNF [nucleus] => pRB*/E2F1/DP1*/SWI/SNF/HDAC1 (pRB:E2F1:DP1:SWI/SNF:HDAC1) [nucleus] (association; The recruitment of SWI/SNF seems to be necessary for the recrutement de HDAC1; PMID 15126619, 15838516, 11420729, 15105433)
- pRB {phosphorylated} [nucleus] => pRB [nucleus] (catalysed by PP1 (PP1C:PP1R) [nucleus]; PMID 8380224, 9315635, 10773440)
- SIN3B [nucleus] + HDAC1 [nucleus] => HDAC1:SIN3B [nucleus] (association; PMID 10964686)
- SIN3B [nucleus] + E2F6:DP1:EPC1:EZH2:EED [nucleus] => E2F6:EPC1:SIN3B:EZH2:DP1:EED [nucleus] (association; PMID 15536069)
- p130 {phosphorylated} [nucleus] => (degraded) (Degradation via the ubiquitin-proteasome system. Degradation via SCF(SKP2) (=SKP1-Culin1-SKP2); PMID 10773440, 12717421)
- p130 {phosphorylated} [nucleus] + CDK2:cyclin A2 [nucleus] => cyclin A2*/CDK2/p130 (CDK2:cyclin A2:p130 {phosphorylated}) [nucleus] (association; p130 binds to and inhibits cyclinA-CDK2, independantly of its phosphorylation state.; PMID 15456871, 12006580, 11237530)
- p130 {phosphorylated} [nucleus] + cyclin E1:CDK2 {phosphorylated at Thr160} [nucleus] => cyclin E1*/CDK2/p130 (cyclin E1:CDK2 {phosphorylated at Thr160}:p130 {phosphorylated}) [nucleus] (association; p130 binds to and inhibits cyclinE-CDK2, independantly of its phosphorylation state.; PMID 15456871, 12006580, 11237530)
- E2F6 cofactors [cell] may activate E2F6 [nucleus]
- E2F6 [nucleus] => E2F6 [cell] (transport)
- E2F6 [nucleus] inhibits BRCA1 gene [Gene compartment] (PMID 12909625)
- E2F6 [nucleus] inhibits CBX5 gene [Gene compartment] (PMID 12909625)
- E2F6 [nucleus] => cyclin A2 gene [Gene compartment] (uncertain step; PMID 12771133)
- E2F6 [nucleus] => CCNB2 gene [Gene compartment] (uncertain step; PMID 12771133)
- E2F6 [nucleus] => CDC2 gene [Gene compartment] (uncertain step; PMID 12771133)
- E2F6 [nucleus] inhibits CDC6 gene [Gene compartment] (PMID 15574595)
- E2F6 [nucleus] => CDC25A gene [Gene compartment] (uncertain step; PMID 12004135)
- E2F6 [nucleus] => CHEK2 gene [Gene compartment] (uncertain step; PMID 12909625)
- E2F6 [nucleus] inhibits CYC1 gene [Gene compartment] (PMID 10998368)
- E2F6 [nucleus] => DDX11 gene [Gene compartment] (uncertain step; PMID 12909625)
- E2F6 [nucleus] => E2F1 gene [Gene compartment] (uncertain step; PMID 12004135)
- E2F6 [nucleus] => EXOSC8 gene [Gene compartment] (uncertain step; PMID 12909625)
- E2F6 [nucleus] inhibits H19 gene [Gene compartment] (PMID 15985428)
- E2F6 [nucleus] => MCM3 gene [Gene compartment] (uncertain step; PMID 12909625)
- E2F6 [nucleus] => MYC gene [Gene compartment] (uncertain step; PMID 12004135)
- E2F6 [nucleus] inhibits p68 gene [Gene compartment] (PMID 15574595)
- E2F6 [nucleus] inhibits PCNA gene [Gene compartment] (PMID 15574595)
- E2F6 [nucleus] => RAD51AP1 gene [Gene compartment] (uncertain step; PMID 12909625)
- E2F6 [nucleus] inhibits RBBP4 gene [Gene compartment] (PMID 12909625)
- E2F6 [nucleus] inhibits RBBP8 gene [Gene compartment] (PMID 12909625)
- E2F6 [nucleus] inhibits RRM1 gene [Gene compartment] (PMID 15574595)
- E2F6 [nucleus] inhibits RRM2 gene [Gene compartment] (PMID 15574595)
- E2F6 [nucleus] activates SPAG7 gene [Gene compartment] (PMID 12909625)
- E2F6 [nucleus] activates TUBA3 gene [Gene compartment] (PMID 15936277)
- E2F6 [nucleus] inhibits TYMS gene [Gene compartment] (PMID 15574595)
- E2F6 [nucleus] activates ZNF83 gene [Gene compartment] (PMID 12909625)
- E2F6 [nucleus] activates ZNF451 gene [Gene compartment] (PMID 12909625)
- E2F6 [nucleus] activates WDR36 gene [Gene compartment] (PMID 12909625)
- E2F6 [nucleus] inhibits UXT gene [Gene compartment] (PMID 12909625)
- E2F6 [nucleus] activates BRD7 gene [Gene compartment] (PMID 16792505)
- E2F6 [nucleus] inhibits TK1 gene [Gene compartment] (PMID 15574595)
- E2F6 [nucleus] inhibits POLA gene [Gene compartment] (PMID 15574595)
- E2F6 [cell] + DP1 [cell] => E2F6/DP1 (E2F6:DP1) [cell] (association)
- E2F6/DP1 (E2F6:DP1) [cell] => E2F6/DP1 (E2F6:DP1) [nucleus] (transport; PMID 15536069)
- EPC1 [nucleus] + E2F6/DP1 (E2F6:DP1) [nucleus] => E2F6:DP1:EPC1 [nucleus] (association; PMID 15536069)
- MAX:MGA [nucleus] + E2F6/DP1 (E2F6:DP1) [nucleus] => E2F6:DP1:MAX:MGA [nucleus] (association; PMID 15536069, 12004135, 15126619)
- EZH2 [nucleus] + E2F6:DP1:EPC1 [nucleus] + EED [nucleus] => E2F6:DP1:EPC1:EZH2:EED [nucleus] (association; PMID 15536069, 15470680)
- BAT8 [nucleus] + E2F6:DP1:MAX:MGA [nucleus] + EHMT1 [nucleus] => E2F6:MAX:DP1:MGA:BAT8:EHMT1 [nucleus] (association; PMID 12004135, 15126619)
- HP1gamma [nucleus] + E2F6:MAX:DP1:MGA:BAT8:EHMT1 [nucleus] => HP1gamma*/BAT8/EHMT1/ DP1*/MGA/E2F6/MAX (HP1gamma:BAT8:DP1:MGA:E2F6:MAX:EHMT1) [nucleus] (association; PMID 12004135, 15126619, 15536069)
- E2F5 cofactors [cell] may activate E2F5 [nucleus]
- E2F5 [nucleus] inhibits BIRC5 gene [Gene compartment] (PMID 15271987)
- E2F5 [nucleus] inhibits ESR1 gene [Gene compartment] (PMID 12789259)
- E2F5 [nucleus] activates FSHR gene [Gene compartment] (PMID 11883315)
- E2F5 [nucleus] inhibits GMNN gene [Gene compartment] (PMID 14990995)
- E2F5 [nucleus] inhibits MYC gene [Gene compartment] (PMID 12150994)
- E2F5 [nucleus] activates TERT gene [Gene compartment] (PMID 12368233)
- E2F7 cofactors [cell] may activate E2F7 [nucleus]
- E2F7 [nucleus] inhibits CCNE1 gene [Gene compartment] (PMID 14633988)
- E2F7 [nucleus] inhibits CDC6 gene [Gene compartment] (PMID 14633988)
- E2F7 [nucleus] inhibits E2F1 gene [Gene compartment] (PMID 14633988)
- E2F7 [nucleus] => E2F8 gene [Gene compartment] (uncertain step; PMID 16179649)
- E2F8 cofactors [cell] may activate E2F8 [nucleus]
- E2F8 [nucleus] => 2xE2F8 [nucleus]
- E2F8 [nucleus] inhibits cyclin A2 gene [Gene compartment] (PMID 16179649)
- E2F8 [nucleus] inhibits cyclin B1 gene [Gene compartment] (PMID 16179649)
- E2F8 [nucleus] inhibits CCNE1 gene [Gene compartment] (PMID 16179649)
- E2F8 [nucleus] inhibits CDC6 gene [Gene compartment] (PMID 16179649)
- E2F8 [nucleus] inhibits E2F1 gene [Gene compartment] (PMID 16179649)
- MGA [nucleus] + MAX [nucleus] => MAX:MGA [nucleus] (association; PMID 15126619)
- CDC25C [cell] => CDC25C [nucleus] (transport; Nuclear translocation during the G2 to M transition. Translocation via the proteins of the 14-3-3 group.; PMID 8348613, 12814430, 9836640, 9889122, 11063929)
- CDC2/cyclin B1 (cyclin B1:CDC2 {phosphorylated at Tyr15, phosphorylated at Thr14}) [cell] => cyclin B1*/CDC2 (CDC2 {phosphorylated at Thr14}:cyclin B1) [cell] (catalysed by CDC25C [cell]; Dephosphorylation of CDC2 induces its activation.; PMID 10373560, 8348613, 12814430)
- cyclin B1*/CDC2 (CDC2 {phosphorylated at Thr14}:cyclin B1) [cell] => CDC2/cyclin B1 (cyclin B1:CDC2) [cell] (catalysed by CDC25C [cell]; Dephosphorylation of CDC2 induces its activation.; PMID 10373560, 8348613, 12814430)
- cyclin B1*/CDC2 (CDC2 {phosphorylated at Tyr15}:cyclin B1) [cell] => CDC2/cyclin B1 (cyclin B1:CDC2) [cell] (catalysed by CDC25C [cell]; Dephosphorylation of CDC2 induces its activation.; PMID 10373560, 8348613, 12814430, 10827953, 8440392, 15456846, 12524548, 8119945, 8428594, 15107615, 12411508)
- CDC2/cyclin B1 (cyclin B1:CDC2 {phosphorylated at Tyr15, phosphorylated at Thr14}) [cell] => cyclin B1*/CDC2 (CDC2 {phosphorylated at Tyr15}:cyclin B1) [cell] (catalysed by CDC25C [cell]; Dephosphorylation of CDC2 induces its activation.; PMID 10373560, 8348613, 12814430)
- CDC25C [nucleus] => CDC25C {phosphorylated} [nucleus] (catalysed by cyclin B1*/CDC2 (cyclin B1:CDC2 {phosphorylated at Thr161}) [nucleus]; Inactivated by phosphorylation by CHEK1 and CHEK2 Phosphorylation by CyclinB-CDC2; PMID 12478465, 12814430, 11313986)
- cyclin B1*/CDC2 (CDC2 {phosphorylated at Tyr15, phosphorylated at Thr14}:cyclin B1) [nucleus] => cyclin B1*/CDC2 (cyclin B1:CDC2 {phosphorylated at Thr14}) [nucleus] (catalysed by CDC25C {phosphorylated} [nucleus]; dephosphorylation of CDC2 induce its activation; PMID 10373560, 8348613, 12814430)
- cyclin B1*/CDC2 (cyclin B1:CDC2 {phosphorylated at Thr14}) [nucleus] => CDC2/cyclin B1 (CDC2:cyclin B1) [nucleus] (catalysed by CDC25C {phosphorylated} [nucleus]; dephosphorylation of CDC2 induce its activation; PMID 10373560, 8348613, 12814430)
- cyclin B1*/CDC2 (cyclin B1:CDC2 {phosphorylated at Tyr15}) [nucleus] => CDC2/cyclin B1 (CDC2:cyclin B1) [nucleus] (catalysed by CDC25C {phosphorylated} [nucleus]; Dephosphorylation of CDC2 induces its activation.; PMID 10373560, 8348613, 12814430, 1828290)
- cyclin B1*/CDC2 (CDC2 {phosphorylated at Tyr15, phosphorylated at Thr14}:cyclin B1) [nucleus] => cyclin B1*/CDC2 (cyclin B1:CDC2 {phosphorylated at Tyr15}) [nucleus] (catalysed by CDC25C {phosphorylated} [nucleus]; Dephosphorylation of CDC2 induces its activation.; PMID 10373560, 8348613, 12814430)
- CDC25C {phosphorylated} [nucleus] => CDC25C {phosphorylated at Ser216, phosphorylated} [nucleus] (catalysed by CHEK1 {phosphorylated at S317, phosphorylated at S345} [nucleus], CHEK2 {phosphorylated at Thr68} [nucleus]; Inactivated by phosphorylation by CHEK1 and CHEK2 Phosphorylation by CyclinB-CDC2; PMID 12478465, 12814430, 9278512, 9836640, 9889122, 11313986)
- cyclin B1*/CDC2 (cyclin B1:CDC2 {phosphorylated at Thr14}) [nucleus] => cyclin B1*/CDC2 (CDC2 {phosphorylated at Tyr15, phosphorylated at Thr14}:cyclin B1) [nucleus] (catalysed by WEE1 [nucleus]; CDC2 phosphorylation at Tyr15 by WEE1, only when CDC2 is bound to a cyclin. WEE1 allows CDC2 to stay in an inactive state after its translocation during G2.; PMID 12814430, 10373560, 8348613, 9001210, 1384126, 15037762)
- cyclin B1*/CDC2 (cyclin B1:CDC2 {phosphorylated at Thr14}) [nucleus] => cyclin B1*/CDC2 (CDC2 {phosphorylated at Thr14}:cyclin B1) [cell] (transport; The NES (Nuclear Export Signal) of cyclin B induces its active export. This export seems to be done via a CRM1 complex and would need the GTPaseRan/TC4; PMID 9679058, 9670027, 10373560)
- cyclin B1*/CDC2 (CDC2 {phosphorylated at Tyr15, phosphorylated at Thr14}:cyclin B1) [nucleus] => CDC2/cyclin B1 (cyclin B1:CDC2 {phosphorylated at Tyr15, phosphorylated at Thr14}) [cell] (transport; The NES (nuclear export signal) of the cyclin B allows its active export. Export via the CRM1 complex, seems to need GTPaseRan/TC4; PMID 10373560, 9679058, 9670027)
- CDC2/cyclin B1 (cyclin B1:CDC2 {phosphorylated at Tyr15, phosphorylated at Thr14}) [cell] => cyclin B1*/CDC2 (CDC2 {phosphorylated at Tyr15, phosphorylated at Thr14}:cyclin B1) [nucleus] (transport; PMID 10373560, 10395539, 11063929)
- cyclin B1*/CDC2 (CDC2 {phosphorylated at Thr14}:cyclin B1) [cell] => CDC2/cyclin B1 (cyclin B1:CDC2 {phosphorylated at Tyr15, phosphorylated at Thr14}) [cell] (catalysed by PKMYT1 [cell]; Phosphorylation only when CDC2 is bound to the cyclin D.; PMID 10373560, 9001210, 12814430)
- cyclin B1*/CDC2 (CDC2 {phosphorylated at Thr14}:cyclin B1) [cell] => cyclin B1*/CDC2 (cyclin B1:CDC2 {phosphorylated at Thr14}) [nucleus] (transport; PMID 10373560, 11063929)
- CDC2/cyclin B1 (CDC2:cyclin B1) [nucleus] => cyclin B1*/CDC2 (cyclin B1:CDC2 {phosphorylated at Thr161}) [nucleus] (catalysed by CDK7 {phosphorylated at Thr170}:cyclin H:MNAT1 [nucleus]; CDK activity stimulated by its CAK-complex phosphorylation.; PMID 12459251, 12814430, 7799941)
- CDC2/cyclin B1 (CDC2:cyclin B1) [nucleus] => cyclin B1*/CDC2 (cyclin B1:CDC2 {phosphorylated at Tyr15}) [nucleus] (catalysed by WEE1 [nucleus]; CDC2 phosphorylation at Tyr15 by WEE1, only when CDC2 is bound to a cyclin. WEE1 allows CDC2 to stay in an inactive state after its translocation in late G2; PMID 12814430, 10373560, 8348613, 9001210, 15037762)
- WEE1 [nucleus] => WEE1 {phosphorylated} [nucleus] (catalysed by CHEK1 {phosphorylated at S317, phosphorylated at S345} [nucleus], cyclin B1*/CDC2 (cyclin B1:CDC2 {phosphorylated at Thr161}) [nucleus]; phosphorylation and inactivation of Wee1 kinase (yeast) Cyclin B phosphorylates Myt1 in vitro; PMID 8515817, 15070733, 7681363, 9268380)
- CDC20 [nucleus] => CDC20 {phosphorylated} [nucleus] (catalysed by cyclin B1*/CDC2 (cyclin B1:CDC2 {phosphorylated at Thr161}) [nucleus]; PMID 15840442)
- CDH1 [nucleus] => CDH1 {phosphorylated} [nucleus] (catalysed by CDK2 {phosphorylated at Thr160}:cyclin A2 [nucleus], cyclin B1*/CDC2 (cyclin B1:CDC2 {phosphorylated at Thr161}) [nucleus]; CycB phosphorylates CDH1; PMID 10548110, 11598127)
- cyclin B1*/CDC2 (cyclin B1:CDC2 {phosphorylated at Thr161}) [nucleus] => cyclin B1 [nucleus] + CDC2 {phosphorylated at Thr161} [nucleus] (dissociation)
- cyclin B1*/CDC2 (cyclin B1:CDC2 {phosphorylated at Thr161}) [nucleus] + p21Cip {phosphorylated at Thr57} [nucleus] => cyclin B1*/CDC2/CDKN1A (cyclin B1:CDC2 {phosphorylated at Thr161}:p21Cip) [nucleus] (association; PMID 15798220)
- APC [nucleus] + CDC20 {phosphorylated} [nucleus] => APC:CDC20 {phosphorylated} [nucleus] (association)
- cyclin A2 [nucleus] => (degraded) (catalysed by APC:CDC20 {phosphorylated} [nucleus], APC/CDH1 (APC:CDH1) [nucleus]; Degradation during G1 by APC/C(FZR1) Degradation during M by APC/C(CDC20); PMID 15840442, 15577895)
- cyclin B1 [nucleus] => (degraded) (catalysed by APC:CDC20 {phosphorylated} [nucleus]; PMID 16123593)
- CDH1 {phosphorylated} [nucleus] => CDH1 [nucleus] (catalysed by CDC14A [nucleus]; PMID 15840442, 11598127)
- APC [nucleus] + CDH1 [nucleus] => APC/CDH1 (APC:CDH1) [nucleus] (association)
- CDC2 {phosphorylated at Thr161} [nucleus] => CDC2 [nucleus] (PMID 11355576)
- cyclin B1*/CDC2 (cyclin B1:CDC2 {phosphorylated at Tyr15}) [nucleus] => cyclin B1*/CDC2 (CDC2 {phosphorylated at Tyr15}:cyclin B1) [cell] (transport; The NES (Nuclear Export Signal) of cyclin B induces its active export. This export seems to be done via a CRM1 complex and could need the GTPaseRan/TC4.; PMID 10373560, 9679058, 9670027)
- cyclin B1*/CDC2 (CDC2 {phosphorylated at Tyr15}:cyclin B1) [cell] => cyclin B1*/CDC2 (cyclin B1:CDC2 {phosphorylated at Tyr15}) [nucleus] (transport; PMID 10373560, 10395539, 11063929)
- cyclin B1*/CDC2 (CDC2 {phosphorylated at Tyr15}:cyclin B1) [cell] => CDC2/cyclin B1 (cyclin B1:CDC2 {phosphorylated at Tyr15, phosphorylated at Thr14}) [cell] (catalysed by PKMYT1 [cell]; Phosphorylation only when CDC2 is bound to the cyclin D.; PMID 10373560, 9001210, 12814430)
- CDC25C {phosphorylated at Ser216, phosphorylated} [nucleus] => CDC25C {phosphorylated at Ser216, phosphorylated} [cell] (transport; Phosphorylated CDC25 interacts with the 14-3-3 proteins which keep CDC25 outside of the nucleus.; PMID 12814430, 11313932, 11897663)
- CDC2/cyclin B1 (cyclin B1:CDC2) [cell] => cyclin B1*/CDC2 (CDC2 {phosphorylated at Thr14}:cyclin B1) [cell] (catalysed by PKMYT1 [cell]; Phosphorylation only when CDC2 is bound to the cyclin B; PMID 10373560, 9001210, 12814430, 9268380)
- CDC2/cyclin B1 (cyclin B1:CDC2) [cell] => CDC2/cyclin B1 (CDC2:cyclin B1) [nucleus] (transport; PMID 10373560, 11063929)
- CDC2/cyclin B1 (cyclin B1:CDC2) [cell] => cyclin B1*/CDC2 (CDC2 {phosphorylated at Tyr15}:cyclin B1) [cell] (catalysed by PKMYT1 [cell]; Phosphorylation only when CDC2 is bound to the cyclin D.; PMID 10373560, 9001210, 12814430)
- CDK4 [cell] + p16INK4a [cell] => CDK4/p16INK4a (p16INK4a:CDK4) [cell] (association; inhibited by SERTAD1 [cell]; sequestration of CDK4 to prevent its association with Cyclins D and RB phosphorylation.; PMID 11960696, 8078588, 8741839, 8001816, 8259215)
- CDK6 [cell] + p16INK4a [cell] => CDK6/p16INK4a (CDK6:p16INK4a) [cell] (association; sequestration of CDK6 to prevent its association with Cyclins D and RB phosphorylation; PMID 11960696, 8078588, 8741839, 8001816, 8259215)
- p16INK4a [cell] + CDK4 [cell] => CDK4/p16INK4a (p16INK4a:CDK4) [cell] (association; inhibited by SERTAD1 [cell]; PMID 8078588, 8741839, 8001816, 8259215)
- CDK4 [cell] + p15INK4b [cell] => CDK4/CDKN2B (CDK4:p15INK4b) [cell] (association; PMID 8078588, 8741839, 8001816, 8259215)
- CDK6 [cell] + p15INK4b [cell] => CDK6/CDKN2B (CDK6:p15INK4b) [cell] (association; PMID 8078588, 8741839, 8001816, 8259215)
- CDK4 [cell] + CDC37 [cell] => CDC37:CDK4 [cell] (association; PMID 10385618, 10498883)
- 2xHSP90 [cell] + CDC37:CDK4 [cell] => CDC37/HSP90/CDK4 (CDC37:2xHSP90:CDK4) [cell] (association; PMID 10385618, 10498883)
- CDC37/HSP90/CDK4 (CDC37:2xHSP90:CDK4) [cell] => CDK4 [cell] + CDC37/HSP90 (CDC37:2xHSP90) [cell] (dissociation; PMID 10385618, 10498883)
- cyclin D1 [cell] + CDK4 [cell] => cyclin D1:CDK4 [cell] (association; PMID 10385618, 10498883, 9106657)
- cyclin D1:CDK4 [cell] => cyclin D1:CDK4 [nucleus] (transport; catalysed by p27Kip1 [nucleus], p21Cip [nucleus]; All three Cip/Kip family members direct the accumulation of cylinD-CDK complexes in the nucleus.; PMID 10385618)
- p27Kip1 [nucleus] + cyclin D1:CDK4 [nucleus] => cyclin D1*/CDK4/CDKN1B (cyclin D1:CDK4:p27Kip1) [nucleus] (association; The complex cyclinD-CDK stability increases when bound to a Cip/Kip family member.; PMID 10385618)
- cyclin D1:CDK4 [nucleus] => cyclin D1 {phosphorylated at Thr286}:CDK4 [nucleus] (catalysed by GSK3B [nucleus]; PMID 12459251, 10385618, 16732330)
- p21Cip [nucleus] + cyclin D1:CDK4 [nucleus] => cyclin D1*/CDK4/CDKN1A (cyclin D1:CDK4:p21Cip) [nucleus] (association; PMID 12836612)
- cyclin D1*/CDK4/CDKN1B (cyclin D1:CDK4:p27Kip1) [nucleus] => cyclin D1*/CDK4/CDKN1B (cyclin D1:CDK4 {phosphorylated at Thr172}:p27Kip1) [nucleus] (catalysed by CDK7 {phosphorylated at Thr170}:cyclin H:MNAT1 [nucleus]; CDK activity stimulated by its CAK-complex phosphorylation.; PMID 12459251, 12814430, 16782892)
- cyclin D1 {phosphorylated at Thr286}:CDK4 [nucleus] => cyclin D1 {phosphorylated at Thr286}:CDK4 [cell] (transport; T286 phosphorylation promote association of cyclin D1 with its nuclear exporter CRM1, leading to cytoplasmic translocation of cylcin D1; PMID 12459251, 10385618, 12851486)
- cyclin D1 {phosphorylated at Thr286}:CDK4 [cell] => CDK4 [cell] + cyclin D1 {phosphorylated at Thr286} [cell] (dissociation)
- cyclin D1 {phosphorylated at Thr286} [cell] => (degraded) (degradation of cyclin D via the ubiquitin-proteasome system; PMID 9736735)
- CDK2:cyclin E1 [nucleus] => CDK2/cyclin E1 (CDK2 {phosphorylated at Tyr14, phosphorylated at Tyr15}:cyclin E1) [nucleus] (catalysed by WEE1 [nucleus])
- HSP90 [cell] => 2xHSP90 [cell]
- PKMYT1 [cell] => PKMYT1 {phosphorylated} [cell]
- p107 [nucleus] + CDK2:cyclin A2 [nucleus] => cyclin A2*/CDK2/p107 (CDK2:cyclin A2:p107) [nucleus] (association; PMID 15456871, 12006580, 11237530)
- p107 [nucleus] + cyclin E1:CDK2 {phosphorylated at Thr160} [nucleus] => cyclin E1*/CDK2/p107 (cyclin E1:CDK2 {phosphorylated at Thr160}:p107) [nucleus] (association; PMID 15456871, 12006580, 11237530)
- cyclin C [nucleus] + CDK3 [nucleus] => cyclin C:CDK3 [nucleus] (association)
- CDC2 [cell] + cyclin B1 [cell] => CDC2/cyclin B1 (cyclin B1:CDC2) [cell] (association; Cytoplasmic binding; PMID 9001210, 1717476)
- cyclin A2 [nucleus] + CDK2 [nucleus] => CDK2:cyclin A2 [nucleus] (association)
- CDK2:cyclin A2 [nucleus] + p27Kip1 [nucleus] => CDK2/cyclin A2*/CDKN1B (CDK2:cyclin A2:p27Kip1) [nucleus] (association; Complex cyclinA-CDK2 inhibited by its interaction with CKI; PMID 10385618)
- CDK2:cyclin A2 [nucleus] => CDK2 {phosphorylated at Thr160}:cyclin A2 [nucleus] (catalysed by CDK7 {phosphorylated at Thr170}:cyclin H:MNAT1 [nucleus]; CDK activity activated by its phosphorylation by CAK-complex; PMID 11959850)
- CDK2:cyclin A2 [nucleus] + p21Cip [nucleus] => cyclin A2*/CDK2/CDKN1A (cyclin A2:p21Cip:CDK2 {phosphorylated at Thr160}) [nucleus] (association; PMID 12836612)
- p21Cip [nucleus] => p21Cip {phosphorylated at Thr57} [nucleus] (catalysed by CDK2:cyclin A2 [nucleus]; PMID 15798220)
- CDK2 {phosphorylated at Thr160} [nucleus] => CDK2 [nucleus] (catalysed by CDKN3 [nucleus]; PMID 11355576)
- cyclin E1 [nucleus] + CDK2 [nucleus] => CDK2:cyclin E1 [nucleus] (association; PMID 7799941)
- CDK2:cyclin E1 [nucleus] => cyclin E1:CDK2 {phosphorylated at Thr160} [nucleus] (catalysed by CDK7 {phosphorylated at Thr170}:cyclin H:MNAT1 [nucleus]; CDK activity stimulated by its CAK-complex phosphorylation.; PMID 12459251, 12814430, 7629134)
- CDK2:cyclin E1 [nucleus] + p27Kip1 [nucleus] => CDK2/cyclin E1*/CDKN1B (CDK2:cyclin E1:p27Kip1) [nucleus] (association; Complex cyclinE-CDK2 inhibited by its interaction with CKI.; PMID 10385618)
- p27Kip1 [nucleus] => p27Kip1 {phosphorylated at Thr187} [nucleus] (catalysed by cyclin E1:CDK2 {phosphorylated at Thr160} [nucleus]; Phosphorylation of p27 by cyclin E/CDK2 at Thr-187 results in targeting p27 for its degradation by proteolysis; PMID 10385618)
- cyclin E1:CDK2 {phosphorylated at Thr160} [nucleus] => cyclin E1 {phosphorylated at Thr380}:CDK2 {phosphorylated at Thr160} [nucleus] (catalysed by GSK3B [nucleus]; Cyclin E phosphorylation by CDK2 at Thr-380. Autophosphorylation of the complex cyclinE/CDK2 at Thr-380 and Thr-62. Phosphorylation at Thr-380 also by GSK-3B. Two other sites of regulation: Ser-372 et Ser-384; PMID 8861947, 16131838)
- cyclin E1:CDK2 {phosphorylated at Thr160} [nucleus] + p21Cip [nucleus] => cyclin E1*/CDK2/CDKN1A (CDK2 {phosphorylated at Thr160}:cyclin E1:p21Cip) [nucleus] (association; PMID 12836612)
- p27Kip1 {phosphorylated at Thr187} [nucleus] => (degraded) (Proteolysis degradation via the SCF(SKP2) system. Preliminary phosphorylation and cytoplasm export needed for degradation.; PMID 10385618, 12814430, 12851486, 11355576)
- cyclin E1 {phosphorylated at Thr380}:CDK2 {phosphorylated at Thr160} [nucleus] => CDK2 {phosphorylated at Thr160} [nucleus] + cyclin E1 {phosphorylated at Thr380} [nucleus] (dissociation; PMID 8861947)
- cyclin E1 {phosphorylated at Thr380} [nucleus] => (degraded) (Degradation via the ubiquitin/proteasome system.; PMID 8861947)
- DP1 [cell] + p14ARF [nucleus] => p14ARF*/DP1 (DP1:p14ARF) [nucleus] (association; Competition between ARF and E2F1 to bind DP1. ARF relocalize DP1 from the cytoplasm to the nucleolus; PMID 16135794, 12446760)
- p14ARF*/DP1 (DP1:p14ARF) [nucleus] => p14ARF*/DP1 (DP1:p14ARF) [nucleole] (transport; Cell cycle inhibition by sequestration of DP1 in the nucleolus.; PMID 16135794, 12446760)
- CDK6 [cell] + cyclin D1 [cell] => CDK6/cyclin D1 (CDK6:cyclin D1) [cell] (association; PMID 9106657)
- CDK6/cyclin D1 (CDK6:cyclin D1) [cell] => CDK6/cyclin D1 (CDK6:cyclin D1) [nucleus] (transport; catalysed by p27Kip1 [nucleus], p21Cip [nucleus]; All three Cip/Kip family members direct the accumulation of cylinD-CDK complexes in the nucleus.; PMID 10385618)
- p27Kip1 [nucleus] + CDK6/cyclin D1 (CDK6:cyclin D1) [nucleus] => cyclin D1*/CDK6/CDKN1B (cyclin D1:CDK6:p27Kip1) [nucleus] (association; The complex cyclinD-CDK stability increases when bound to a Cip/Kip family member.; PMID 10385618)
- CDK6/cyclin D1 (CDK6:cyclin D1) [nucleus] => CDK6/cyclin D1 (CDK6:cyclin D1 {phosphorylated at Thr286}) [cell] (catalysed by GSK3B [nucleus]; PMID 12459251, 10385618, 16732330)
- p21Cip [nucleus] + CDK6/cyclin D1 (CDK6:cyclin D1) [nucleus] => cyclin D1*/CDK6/CDKN1A (cyclin D1:CDK6:p21Cip) [nucleus] (association; PMID 16775416)
- cyclin D1*/CDK6/CDKN1B (cyclin D1:CDK6:p27Kip1) [nucleus] => cyclin D1*/CDK6/CDKN1B (cyclin D1:CDK6 {phosphorylated at Thr}:p27Kip1) [nucleus] (catalysed by CDK7 {phosphorylated at Thr170}:cyclin H:MNAT1 [nucleus]; CDK activity stimulated by its CAK-complex phosphorylation.; PMID 12459251, 16782892)
- CDK6/cyclin D1 (CDK6:cyclin D1 {phosphorylated at Thr286}) [cell] => CDK6/cyclin D1 (CDK6:cyclin D1 {phosphorylated at Thr286}) [cell] (transport; T286 phosphorylation promote association of cyclin D1 with its nuclear exporter CRM1, leading to cytoplasmic translocation of cylcin D1; PMID 12459251, 10385618, 12851486)
- CDK6/cyclin D1 (CDK6:cyclin D1 {phosphorylated at Thr286}) [cell] => CDK6 [cell] + cyclin D1 {phosphorylated at Thr286} [cell] (dissociation)
- GSK3B [nucleus] => GSK3B {phosphorylated} [nucleus] (catalysed by AKT1 [nucleus]; PMID 10385618, 12459251)
- CHEK2 [nucleus] => CHEK2 {phosphorylated at Thr68} [nucleus] (catalysed by ATM/NBS1 (ATM {phosphorylated at Ser 1981}:NBS1 {phosphorylated}) [nucleus]; Phosphorylation initiated by E2F1. E2F1 stimulates ATM to phosphorylate p53 (and Chk2); PMID 15024084, 15140942, 12773400, 10973490)
- p53 [nucleus] => p53 {phosphorylated at Ser15} [nucleus] (catalysed by CHEK2 {phosphorylated at Thr68} [nucleus], ATM/NBS1 (ATM {phosphorylated at Ser 1981}:NBS1 {phosphorylated}) [nucleus], ATR [nucleus]; ATM phosphorylates p53 in case of DNA double-strand breaks. ATR phosphorylates p53 in case of other types of DNA damages. E2F1 stimulates ATM to phosphorylate p53 (and Chk2); PMID 15024084, 15140942, 9843217, 9733515, 9733514)
- p53 {phosphorylated at Ser15} [nucleus] => p53 {phosphorylated at Ser15, phosphorylated at Ser20} [nucleus] (catalysed by CHEK1 {phosphorylated at S317, phosphorylated at S345} [nucleus], CHEK2 {phosphorylated at Thr68} [nucleus]; PMID 15024084, 15140942)
- cyclin H [nucleus] + CDK7 [nucleus] + MNAT1 [nucleus] => CDK7:cyclin H:MNAT1 [nucleus] (association)
- CDK7:cyclin H:MNAT1 [nucleus] => CDK7 {phosphorylated at Thr170}:cyclin H:MNAT1 [nucleus] (CDK7 activation by its phosphorylation at Thr-170; PMID 11355576)
- p27Kip1 [nucleus] => p27Kip1 {phosphorylated at Thr157} [nucleus] (catalysed by AKT1 [nucleus]; Phosphorylation of p27 at Thr-157 by AKT-1 induce its cytoplasmic localization.; PMID 12851486)
- p27Kip1 {phosphorylated at Thr157} [nucleus] => p27Kip1 {phosphorylated at Thr157} [cell] (transport; Phosphorylation of p27 at Thr-157 in its NLS, which impair its nuclear import.; PMID 12851486, 9632134)
- p21Cip [nucleus] + PCNA [nucleus] => PCNA/CDKN1A (PCNA:p21Cip) [nucleus] (association; Inhibition of PCNA by p21.; PMID 12814430)
- p53 [nucleus] + MDM2 [nucleus] => MDM2:p53 [nucleus] (association; catalysed by AKT1 [nucleus]; Phosphorylations on p53 prevent its binding to MDM2. MDM2 phosphorylation by AKT favors the binding of MDM2 to p53 and its following degradation.; PMID 15140942, 15574337)
- p21Cip [nucleus] => p21Cip {phosphorylated at T145} [nucleus] (catalysed by AKT1 [nucleus]; Phosphorylation at T145 is catalyzed by the protein serine/threonine kinase Akt Phosphorylation of p21 at Thr-145 by AKT-1 induce its cytoplasmic localization.; PMID 16775416, 15798220, 11231573)
- MDM2:p53 [nucleus] => p53:MDM2 [cell] (transport; PMID 9819415)
- p53:MDM2 [cell] => p53 [cell] + MDM2 [cell] (several steps; MDM2 = ubiquitin-ligase, regulates p53 stability: induice its degradation via the proteasome.; PMID 15024084)
- MDM2 [cell] => MDM2 [nucleus] (transport; PMID 9819415)
- MDM2 [nucleus] => MDM2 {phosphorylated at S395} [nucleus] (catalysed by ATM {phosphorylated at Ser 1981} [nucleus]; MDM2 phosphorylation by ATM inhibits its interaction with p53 Phosphorylation at Ser395; PMID 15140942, 11331603)
- MDM2 [nucleus] + p14ARF [nucleus] => p14ARF:MDM2 [nucleus] (association; PMID 12210082, 10498883)
- p14ARF:MDM2 [nucleus] => p14ARF:MDM2 [nucleole] (transport; PMID 12210082, 10498883)
- p53 [cell] => (degraded) (PMID 9819415)
- p21Cip {phosphorylated at T145} [nucleus] => p21Cip {phosphorylated at T145} [cell] (transport; Relocalization of p21 from the nucleus to the cytosol; PMID 16775416, 9632134)
- ATM [nucleus] => ATM {phosphorylated at Ser 1981} [nucleus] (catalysed by ATM [nucleus]; Auto-phosphorylation catalysed by E2F1 Autophosphorylation of ATM within dimeric ATM complexes; PMID 15829956, 15140942, 15024084, 12556884)
- NBS1 [nucleus] => NBS1 {phosphorylated} [nucleus] (catalysed by ATM {phosphorylated at Ser 1981} [nucleus]; PMID 12814430, 12861053)
- ATM {phosphorylated at Ser 1981} [nucleus] + NBS1 {phosphorylated} [nucleus] => ATM/NBS1 (ATM {phosphorylated at Ser 1981}:NBS1 {phosphorylated}) [nucleus] (association)
- CHEK1 [nucleus] => CHEK1 {phosphorylated at S317, phosphorylated at S345} [nucleus] (catalysed by ATR [nucleus]; Phosphorylation by ATR at Ser-317 et Ser-345; PMID 15024084, 15190204, 10859163, 11090622, 11390642, 15279789, 12781359, 15272308, 12766152, 16431910, 10859164, 16360315)

Genes: PPP1CA, PPP1CB, PPP1CC, APC, CDC20, RB1, TFDP1, TOPBP1, KAT2B, CDK2, CCNA1, CCNA2, E2F1, HDAC1, E2F4, TFDP2, RBL1, RBL2, CCNE1, CCNE2, CCND1, CCND2, CCND3, CDK6, SUV39H1, CDK4, SIN3B, CDKN1B, ARID1A, CBX3, CCNC, CDK3, MAX, MGA, RYBP, RING1, PCGF2, PHC1, BMI1, E2F6, EPC1, EHMT2, EHMT1, EZH2, EED, CDKN2A, CDKN2B, CDC37, HSP90AA1, CDK1, CCNB1, CCNB2, CCNB3, CDK7, CCNH, MNAT1, FZR1, PCNA, ATM, NBN, TP53, MDM2, CDKN1A, PPP1R1A, PPP1R1C, PPP1R2, PPP1R3D, E2F7, E2F3, E2F2, WEE1, E2F5, CDC25C, CDKN3, GTF2H1, GTF2H2, GTF2H2B, GTF2H2C, GTF2H2C_2, GTF2H3, GTF2H4, GTF2H5, CDC14A, SERTAD1, GSK3B, AKT1, CHEK1, CHEK2, CREBBP, EP300, E2F8, PURA, CDCA7, CDCA4, BRD7, UXT, WDR36, ZNF451, ZNF83, WWOX, TYMS, TRIM55, TUBA1A, UBB, UHRF1, TOP2A, TP53BP1, ACOT13, STMN1, SUZ12, SSR4, SRPRA, SPAG7, SOAT2, SNX19, SLC25A14, SLC3A2, SIVA1, FOXO3, ECE1, NRP1, PLAU, UNG, TP73, TERT, SKP2, DUSP2, MIR17HG, MCM8, FOXO1, TK1, SNRPE, MCM7, RRM2, PBK, CLSPN, RPL32, POLD3, RRM1, SERPINE1, ACR, BARD1, BTRC, CSTF1, CSTF3, DBF4B, FBXO5, FGFR1, HOXA3, JPH2, NDC80, RFC5, CNOT9, DBF4, CASP3, CYC1, DHFR, H19, PPARG, PPP1R13B, RPA2, RPL8, BCL2, PFKFB1, PFKFB2, PFKFB3, PFKFB4, RBM25, CASP7, CASP8, CDC6, MELK, MYCN, PTGS2, MAD2L1, MCM5, METAP2, MLH1, MRPL27, MSH2, MTHFD1, NEK2, PLK1, POLA1, POLA2, PRKDC, PSMA4, RAD54L, AURKB, BIRC5, BRCA1, CASP9, CDC25A, CDT1, NCAPD2, DDX11, DNMT1, EIF2AK2, EXOSC8, FGFR2, FHIT, GAB2, MYC, DIRAS3, FSHR, HRK, MYBL2, RAD51AP1, YBX3, ESR1, ACTG1, ACTN4, APAF1, ATP5PF, AXIN2, BBC3, BCL2L11, CBX5, CDKN2C, CES1, CES2, CES3, CES4A, CES5A, COX4I1, GMNN, ISYNA1, JMY, LGALS1, MCAM, MCL1, MCM3, MCM10, MYB, MXD3, NPAT, PMAIP1, PNRC2, RBBP4, RBBP8, BUB1, KPNA2, MCM6, PKMYT1, ATR